Schematic overview of gene expression regulation of fatty acid oxidation and tricarboxylic acid (TCA) cycle in tPVAT and IAT
Cold Induced Depot-Specific Browning in Ferret Aortic Perivascular Adipose Tissue. Bàrbara Reynés, et al. Front Physiol. 2019;10:1171. PMC6759601, FIGURE 5

Schematic overview of gene expression regulation of fatty acid oxidation and tricarboxylic acid (TCA) cycle in tPVAT and IAT. Up-regulated genes are marked in black and down-regulated are marked in gray (Student’s t-test, p-value < 0.05). Source: WikiPathways (adapted). According to the license terms of WikiPathways, users are free to use the pathway images in presentations, documents, websites and publications; as well as to use the pathway data in analyses, qualitative or quantitative, while citing or giving appropriate attribution (https://www.wikipathways.org/index.php/WikiPathways:License_Terms). ACADL, Acyl-CoA Dehydrogenase, Long Chain; ACADM, Acyl-CoA Dehydrogenase, C-4 To C-12 Straight Chain; ACADS, Acyl-CoA Dehydrogenase, C-2 To C-3 Short Chain; ACADVL, Acyl-CoA Dehydrogenase, Very Long Chain; ACO-2, Aconitase; CPT1, Carnitine Palmitoyltransferase 1; CPT2, Carnitine Palmitoyltransferase 2; CS, Citrate Synthase; DLD, Dihydrolipoamide Dehydrogenase; EHHADH, Enoyl-CoA Hydratase And 3-Hydroxyacyl CoA; FFA, Free Fatty Acids; FABP3, Fatty Acid Binding Protein 3; FH, Fumarate Hydratase; HADH, Hydroxyacyl-CoA Dehydrogenase; HADHA, Hydroxyacyl-CoA Dehydrogenase/3-Ketoacyl-CoA; IDH2, Isocitrate Dehydrogenase (NADP(+)) 2, Mitochondrial; IDH3B, Isocitrate Dehydrogenase 3 (NAD(+)) Beta; IDH3G, Isocitrate Dehydrogenase 3 (NAD(+)) Gamma; MDH1, Malate Dehydrogenase 1; MDH1B, Malate Dehydrogenase 1B; MDH2, Malate Dehydrogenase 2; NAD, Nicotinamide Adenine Dinucleotide; OGDH, Oxoglutarate Dehydrogenase; PECR, Peroxisomal Trans-2-Enoyl-CoA Reductase; SCP-2, Sterol Carrier Protein 2; SDHA, Succinate Dehydrogenase Complex Flavoprotein Subunit A; SDHAF1, Succinate Dehydrogenase Complex Assembly Factor 1; SDHAF2, Succinate Dehydrogenase Complex Assembly Factor 2; SDHB, Succinate Dehydrogenase Complex Iron Sulfur Subunit B; SDHC, Succinate Dehydrogenase Complex Subunit C; SDHD, Succinate Dehydrogenase Complex Subunit D; SLC25A20, Solute Carrier Family 25 Member 20; SUCLA2, Succinate-CoA Ligase ADP-Forming Beta Subunit; SUCLG1, Succinate-CoA Ligase Alpha Subunit; SUCLG2, Succinate-CoA Ligase GDP-Forming Beta Subunit; TG, Triglycerides.

Candidate Homo sapiens genes, from OCR of the figure and alias matching: FABP3, TG, SLC25A20, CS, ACADVL, ACADL, ACADS, ACADM, MDH2, MDH1, MDH1B, PECR, FH, SDHA, HADHA, HADH, SDHAF1, SDHAF2, SDHB, SDHC, SDHD, SUCLA2, OGDH, DLD, SUCLG1, SUCLG2, LAT, EHHADH, IDH3B, IDH3G
